# 5-Hydroxyisourate + H+ + H2O <=> (S)-Allantoin + CO2
KEGG reaction R06064

Equation
5-Hydroxyisourate + H+ + H2O <=> (S)-Allantoin + CO2

Compounds
H2O (C00001, H2O)
CO2 (C00011, CO2)
H+ (C00080, H)
(S)-Allantoin (C02350, C4H6N4O3)
5-Hydroxyisourate (C11821, C5H4N4O4)

Substrate-product pairs
(S)-Allantoin / 5-Hydroxyisourate (RC01488)

Comment
spontaneous
